Relations of Homo sapiens LSR in Comparative Toxicogenomics Database, through Pathway Commons
Gene-to-gene relations here were derived automatically, often by joining two papers through a shared chemical. They need not mean that one gene acts on the other.

LSR has its expression controlled by FGF2 [PMID 37664457]; NOG [PMID 27188386].
LSR is affected by (-)-epigallocatechin 3-gallate [PMID 22079256]; 14-Deoxy-11,12-didehydroandrographolide [PMID 22101062]; 17beta-estradiol [PMID 15289156, 18556351, 19484750, 32145629]; 2,3,7,8-tetrachlorodibenzodioxine [PMID 29704546]; Arsenic Trioxide [PMID 22521957]; BKM120 [PMID 36139627]; CH-223191 [PMID 29704546]; N(alpha)-methyl-L-tryptophan [PMID 31054353]; Selenium [PMID 19244175]; Vitamin E [PMID 19244175]; aflatoxin B1 [PMID 27153756]; aristolochic acid A [PMID 33212167]; benzo[a]pyrene [PMID 27901495, 32234424]; bisphenol A [PMID 31601247]; caffeine [PMID 35688186]; calcitriol [PMID 26485663]; cobalt dichloride [PMID 19376846]; daidzein [PMID 27424125]; daidzein 7-O-beta-D-glucoside [PMID 27424125]; dorsomorphin [PMID 27188386]; formaldehyde [PMID 23649840]; genistein [PMID 27424125]; genistein 7-O-beta-D-glucoside [PMID 27424125]; glycitein [PMID 27424125]; glycitin [PMID 27424125].
LSR is affected by ivermectin [PMID 32959892]; methyl methanesulfonate [PMID 23649840]; methylarsonous acid [PMID 23487506]; nickel sulfate [PMID 18651567]; potassium chromate [PMID 22079256]; quercetin [PMID 21632981]; sodium arsenite [PMID 22714537]; sotorasib [PMID 36139627]; trametinib [PMID 36139627]; trichostatin A [PMID 24935251, 26272509, 27188386]; urethane [PMID 28818685]; valproic acid [PMID 23179753, 25979313, 29154799].